MNXR199660: reaction in the MetaNetX namespace

Reaction: FADH2 + 3 H(+) + Proansamitocin + O2 + chloride = FAD + 19-Chloroproansamitocin + 2 H2O
Mass and charge balanced.
Compounds:
- FADH2 (MNXM1105762; chebi:58307), C27H33N9O15P2, charge -2, SMILES CC1=CC2=C(C=C1C)N(C[C@H](O)[C@H](O)[C@H](O)COP(=O)([O-])OP(=O)([O-])OC[C@H]1O[C@@H](N3C=NC4=C3N=CN=C4N)[C@H](O)[C@@H]1O)C1=C(N2)C(=O)NC(=O)N1
- H(+) (MNXM1; mnx:PROTON), H, charge 1, SMILES [H+]
- Proansamitocin (MNXM21189; chebi:32054), C25H33NO6, charge 0, SMILES CO[C@@H]1/C=C/C=C(\C)CC2=CC(=CC(O)=C2)NC(=O)C[C@H](O)/C(C)=C/[C@H](C)[C@@H](O)CC1=O
- O2 (MNXM735438; chebi:15379), O2, charge 0, SMILES O=O
- chloride (MNXM735978; chebi:17996), Cl, charge -1, SMILES [Cl-]
- FAD (MNXM1364149; chebi:57692), C27H33N9O15P2, charge 0, SMILES CC1=CC2=C(C=C1C)N(C[C@H](O)[C@H](O)[C@H](O)COP(=O)(O)OP(=O)(O)OC[C@H]1O[C@@H](N3C=NC4=C3N=CN=C4N)[C@H](O)[C@@H]1O)C1=NC(=O)NC(=O)C1=N2
- 19-Chloroproansamitocin (MNXM9725; chebi:181386), C25H32ClNO6, charge 0, SMILES CO[C@@H]1/C=C/C=C(\C)CC2=CC(=C(Cl)C(O)=C2)NC(=O)C[C@H](O)/C(C)=C/[C@H](C)[C@@H](O)CC1=O
- H2O (WATER; mnx:WATER), H2O, charge 0, SMILES [H]O[H]
EC numbers: 1.14.19

The same reaction in each source database:
- MetaCyc RXN-22934: chloride + proansamitocin + FADH2 + dioxygen => 19-chloroproansamitocin + FAD + 2 H2O
